SynGO synapse annotation of Grik2
Organism: Mus musculus
Type: Gene Ontology causal activity model
Rationale: The authors show that slow KAR-mediated postsynaptic responses in MF-CA3 synapses are mediated by GluK2/GluK5 heteromers via sensitivity to UBP310, a compound that was first to be selective for GluK1 or GluK3 containing KARs only. Authors show that UBP310 is an antagonist of GluK2/GluK5 heteromers and not of GluK2 homomeric KARs in a heterologous system. Via activity of the UBP310 compound in GluK1 or GluK3 KO animals the action of UBP310 on GluK2/GluK5 heteromers and not GluK1 or GluK3 containing KARs is confirmed. Note: Of Gluk5 is it known that it is unable to form functional homopentameric KARs. It is known to form GluK2/GluK5 heteropentamers that represent a large portion of all KAR-mediated responses in the mammalian brain.. Experimental description: "Mouse parasagittal brain slices of 14- to 21-day-old C57BL/6 wild-type and GluK1 and GluK3 knockout mice were..." - Species of the overexpressed GluK2 and Gluk5 proteins is not stated in the paper. Annotation based on the data obtained with the antagonist in vivo.

Annotated activities:
1. transmitter-gated monoatomic ion channel activity involved in regulation of postsynaptic membrane potential, enabled by Grik2 [PMID 22345355]
   occurs in: hippocampal mossy fiber to CA3 synapse [PMID 22345355]

Gene products: Grik2